Draxin (MGI:MGI:1917683)
GO-CAM causal activity model. Organism: Mus musculus.

Annotated activities:
- Draxin acts causally upstream of or within negative regulation of axon extension [PMID 20621059]
- Draxin acts causally upstream of or within negative regulation of neuron apoptotic process [PMID 19808066]
Other statements:
- Draxin (located in extracellular region) [PMID 20621059]